An enzyme

[Reaction]
  L-alanine + 3-oxopropanoate = pyruvate + beta-alanine

[Reactions in KEGG]
  L-Alanine + (S)-Methylmalonate semialdehyde <=> Pyruvate + L-3-Aminoisobutanoate (R04187)
  L-Alanine + 3-Oxopropanoate <=> Pyruvate + beta-Alanine (R00907)

[Substrates]
  L-alanine; 3-oxopropanoate

[Products]
  pyruvate; beta-alanine

[Pathways]
  Valine, leucine and isoleucine degradation (map00280)
  beta-Alanine metabolism (map00410)
  Propanoate metabolism (map00640)
  Metabolic pathways (map01100)

This enzyme is beta-alanine---pyruvate transaminase.
EC 2.6.1.18
Class: Transferases > Transferring nitrogenous groups > Transaminases
Systematic name: L-alanine:3-oxopropanoate aminotransferase
Also called: beta-alanine-pyruvate aminotransferase; beta-alanine-alpha-alanine transaminase

[Comment]
  A pyridoxal-phosphate protein.

[Orthologs]
  beta-alanine--pyruvate transaminase (K00822)

[History]
  EC 2.6.1.18 created 1965

[References]
  HAYAISHI O et al. Enzymatic studies on the metabolism of beta-alanine. J Biol Chem 236:781-90 (1961) PMID:13712439
  Stinson RA and Spencer MS. Beta alanine aminotransferase (s) from a plant source. Biochem Biophys Res Commun 34:120-7 (1969) PMID:5762452
